Protein complexes predicted from mass spectrometry experiments, hu.MAP 3.0, confidence level 5 of 6 (1 is the highest)
Organism: Homo sapiens
Each line gives the genes, then the name.

CCKBR, THOP1, XAGE2, GMCL1 -> Complex 10715.1
LIN7A, ACO1, CDA, MPP2, HAGHL, PALS2 -> Complex 10716.1
ARHGEF35, C16orf96, SHC1, GRB2, SOS2, ARHGEF5, GAREM2, OR6Q1, RFFL, GAREM1, GLS2, ERRFI1 -> Complex 10717.1
COX6C, COX7C, UEVLD, MORN4, NYAP2 -> Complex 10718.1
CASTOR2, CASTOR1, CCDC124, SPIN2A, PLAAT4 -> Complex 10719.1
JCHAIN, PIGR, LYZ, C6orf58, FRMD1, ZNF491, MUC7, ZG16B -> Complex 10720.1
PPP2R5B, KNDC1, FAM43A -> Complex 10721.1
AANAT, NACC2, CIDEB -> Complex 10722.1
TRAFD1, TBX3, GET3, UBL4A, DNAJB2, BAG6, SCN1B, PDE12, GET4, APOL2, RNF126 -> Complex 10723.1
PODXL, HSPA12A, PTPRG, AKAP12, NATD1, HSPA12B -> Complex 10724.1
GOLIM4, MGST3, ERLIN1, ERLIN2, VAPB, TFRC, CYC1, COX5B, COX4I1, VDAC1, STOM, ABCD1, PHB1, SOAT1, VDAC2, CLCN7, ATP2C1, CAV1, CKAP4, MLEC, RABL3, ACBD5, C6orf120, PIP4P1, KTN1, MMGT1, UBAC2, ATAD1, MCU, GPRC5A, PIEZO1, CCDC127, SARAF, RNF185, RMDN2, MBOAT7, SLC38A2, TRPM7, RMDN3, PHB2, VKORC1, CHCHD6, TMEM43, TMEM109, TMUB1, FUNDC2, SGPP1, LNPK, DNAJC11, RMND1, CHCHD3, MYOF, XPR1, FAM8A1, ATP6V1H, STOML2, KIDINS220, VDAC3, GOLT1B -> Complex 10725.1
MAST3, GLA, PSG4, PSG3, GAL3ST1 -> Complex 10726.1
LIPF, LIPN, RNF31, RBCK1, SHARPIN -> Complex 10727.1
MAGEB3, FGF17, ANKRD17, MAGEA1, IRX4, ANKHD1, MAGEB6, RAD54B -> Complex 10728.1
L1CAM, TMEM158, SEMA4D, P4HTM, IGSF9, BTNL2 -> Complex 10729.1
PARP1, XRCC6, XRCC5, RPA2, LIG3, XPC, HLTF, CHD1L, APLF, MACROD1, PARP2 -> Complex 10730.1
FBLL1, IREB2, UNC50, PABPC5, LIN28A -> Complex 10731.1
MYOM2, ICAM4, CHST3, C1QTNF7 -> Complex 10732.1
EIF4E1B, EIF4G3, EIF4E, EIF4EBP1, EIF4EBP2, EIF4ENIF1 -> Complex 10733.1
FCAR, PBLD, EFR3B -> Complex 10734.1
CST3, CSTB, CTSL, CTSB, CTSH -> Complex 10735.1
C22orf39, TMEM169, REEP2, FICD -> Complex 10736.1
TIGIT, ADNP2, RASL11A, RTF2 -> Complex 10737.1
SHTN1, TPTE2, CCDC89, KIF20B, CEP44 -> Complex 10738.1
ODAD3, ALKBH2, LCN15 -> Complex 10739.1
MOGS, HLA-DRB5, UGGT1 -> Complex 10740.1
NPPB, NUDT6, ISCA2, THNSL1, RAB37, TEPSIN, ISCA1 -> Complex 10741.1
BEST1, OTUD4, ZGPAT -> Complex 10742.1
CSF3, PTPRJ, ALCAM, CSPG4, PTGFRN, MRC2, HEG1, ENPP4 -> Complex 10744.1
RFPL2, IDO2, ZNF410 -> Complex 10745.1
IRGC, TMT1B, CMKLR1 -> Complex 10746.1
HAT1, ATRX, NASP, MCM2, HIRA, P62805, P68431, P84243, CACNA1D, CHAF1A, CHAF1B, NPAT, H3-7, MMS22L, UBN2, CDAN1, UBR7, IPO4, TONSL, UBN1, ASF1B, TLK1, ASF1A, CDIN1, CABIN1 -> Complex 10747.1
PHF14, RAI1, H2BC13, TREM1, TCF20 -> Complex 10748.1
HACD1, SLC15A1, SMIM20, TAMM41, OPA3, PCDHB1 -> Complex 10749.1
EPHB3, GPRC5B, ADGRE2, MYRF -> Complex 10750.1
NSF, STX12, OPTN, TBC1D17 -> Complex 10751.1
ZC3H18, ZNF786, CLK4, TOPORS -> Complex 10752.1
NOS1AP, ZRANB2, PIP4K2B, PLCD3, PIP4K2C -> Complex 10753.1
CEBPB, DDIT3, CEBPA, CEBPG -> Complex 10754.1
SCGB2A2, LRP8, LRFN4, FJX1, ADGRA3, FAM20C, TMTC2, SEMA4D, TMEM106A, CHST7, RFNG -> Complex 10755.1
